Candidate Homo sapiens genes, from OCR of the figure and alias matching: CD163, ACLY, CD80, CD86, CAD

Caption: Macrophage metabolic reprograming. (A) Alternatively activated macrophages have an induced fatty acid oxidation (FAO) and produce pyruvate from glycolysis and this is converted in acetyl-CoA, which is then used by the tricarboxylic acid (TCA) cycle to give electrons in the form of NADH and FADH2 to the mitochondrial oxidative phosphorylation (OXPHOS) complexes to produce ATP. (B) When macrophages polarize to classically activated macrophages, metabolic reprogramming takes place and lactate is produced instead of pyruvate, and the TCA cycle is broken at two points, after citrate, and after succinate, resulting in the accumulation of these three metabolites. Citrate accumulates due to lower expression of isocitrate dehydrogenase (IDH) and can either be transported to the cytosol through solute carrier family 25 member 1 (SLC25a1), where it can be converted in acetyl-CoA by ATP citrate lyase (ACLY), or to the nucleus where the same conversion can take place. Acetyl-CoA can then be used for lysine acetylation or for lipogenesis. (C) Other changes in classically activated macrophages include succinate dehydrogenase (SDH) inhibition by itaconate, which is produced by upregulated cis-aconitate decarboxylase (CAD), and this results in succinate accumulation. Succinate levels can also increase as a consequence of augmented levels of glutamine anaplerosis, either through an upregulated GABA (γ-aminobutyric acid) shunt or through glutaminolysis. SDH is also part of the mitochondrial respiratory chain and its inhibition will lead to decreased mitochondrial respiration and increased ROS (reactive oxygen species) production. Succinate inhibits prolyl hydroxylase domain (PHD) proteins, resulting in less hydroxylation of hypoxia-inducible factor 1-alpha (HIF-1α), which circumvents its degradation and allows its binding to hypoxia response elements (HRE) on target genes (). HIF-1α also promotes the switch to glycolysis by inducing glycolytic enzymes like hexokinase 2 (1st reaction of glycolysis), pyruvate kinase M2 (PKM2, 10th reaction), and glucose-6-phosphate isomerase (GPI, 2nd reaction). The enzyme product of the latter is used in the oxidative phase of the pentose phosphate pathway (PPP), which is also upregulated in classically activated macrophages. HIF-1α also upregulates the enzymes lactate dehydrogenase and pyruvate dehydrogenase kinase 1 (PDK1) leading to higher lactate production and lower acetyl-CoA synthesis, respectively. PEP, Phosphoenolpyruvate; PDH, Pyruvate dehydrogenase.
Paper: Meta-Inflammation and Metabolic Reprogramming of Macrophages in Diabetes and Obesity: The Importance of Metabolites. Sara Russo, et al. Front Immunol. 2021;12:746151. PMC8602812, F3
Pathway figure: Meta-Inflammation and Metabolic Reprogramming of Macrophages in Diabetes and Obesity: The Importance of Metabolites
